Propyl parahydroxybenzoate (JP19)
KEGG drug D01422
Also called: Propylparaben (NF)

## Properties
  Formula: C10H12O3
  Exact mass: 180.0786
  Mol weight: 180.20

## Efficacy
  Pharmaceutic aid (antifungal)

## Classification
  Drugs listed in the Japanese Pharmacopoeia > Chemicals

## Comment
  Component of Absorptive ointment
  Chemical structure group: DG02873
  Product (mixture): D05354<JP>

## Cross-references
  CAS: 94-13-3
  PubChem: 7848485
  ChEBI: 32063
  PDB-CCD: 36M[PDBj]
  LigandBox: D01422
  J-GLOBAL: J3.943H
